(GlcNAc)4 (Man)3 (Asn)1
KEGG glycan G05432

[Properties]
  Mass: 1299.2 (Asn)
  Composition: (GlcNAc)4 (Man)3 (Asn)1

[Cross-references]
  CCSD
  GlyTouCan: G56977BH
  JCGGDB: JCGG-STR006963
